Relations of Homo sapiens SLC16A7 in Comparative Toxicogenomics Database, through Pathway Commons
This database curates links between chemicals and genes. Its gene-to-gene pairs are inferred by rule, often only because both genes are linked to the same chemical, so the cited papers may not show a direct effect.

SLC16A7 has its expression controlled by NOG [PMID 27188386]; TGFB1 [PMID 30165855].
SLC16A7 is affected by 17beta-estradiol [PMID 19619570, 22217510, 30165855, 32145629]; 2,3,7,8-tetrachlorodibenzodioxine [PMID 19619570, 20106945, 20702594, 21632981, 22298810, 28213091 and 1 more]; 4,4'-sulfonyldiphenol [PMID 34186270]; Bisphenol B [PMID 34186270]; Licochalcone B [PMID 33647349]; N(alpha)-methyl-L-tryptophan [PMID 31054353]; acrolein [PMID 32699268]; aflatoxin B1 [PMID 30157460]; all-trans-retinoic acid [PMID 15498508, 21934132, 33167477]; alpha-pinene [PMID 32699268]; aristolochic acid A [PMID 33212167]; benzo[a]pyrene [PMID 30157460]; benzo[a]pyrene diol epoxide I [PMID 20018196]; bisphenol A [PMID 28505145, 31601247, 34186270]; bisphenol F [PMID 34186270]; cisplatin [PMID 27392435]; copper(II) sulfate [PMID 19549813]; coumarin [PMID 35688186]; dorsomorphin [PMID 27188386]; doxorubicin [PMID 29803840]; formaldehyde [PMID 27664576]; geldanamycin [PMID 26705709]; isotretinoin [PMID 20436886]; norethisterone acetate [PMID 22217510]; ozone [PMID 32699268].
SLC16A7 is affected by p-chloromercuribenzoic acid [PMID 26272509, 27188386]; paracetamol [PMID 21420995, 26690555, 29067470, 33387578]; phenylmercury acetate [PMID 26272509, 27188386]; progesterone [PMID 21795739]; silicon dioxide [PMID 19073995, 22300531, 25351596, 25895662]; tamibarotene [PMID 15498508]; testosterone enanthate [PMID 17440010]; trichostatin A [PMID 24935251, 26272509, 26705709, 27188386]; valproic acid [PMID 23179753, 24383497, 24535564, 24935251, 25979313, 26272509 and 3 more]; volatile organic compound [PMID 32699268].